A human signalling or metabolic network element (an asterisk marks a variant)

Definition
7-DHC -- CYP2R1 >> CYP27B1 >> Calcitriol

Steps
Step 1: 7-DHC (7-Dehydrocholesterol) is converted or moved to Calcitriol by CYP2R1, then CYP27B1.

Metabolites
* 7-Dehydrocholesterol (C01164)
* Calcitriol (C01673)

Genes
* CYP2R1; cytochrome P450 family 2 subfamily R member 1 (GeneID 120227)
* CYP27B1; cytochrome P450 family 27 subfamily B member 1 (GeneID 1594)

Name of this network: Cholecalciferol biosynthesis
KEGG network element N01626, Homo sapiens
Type: Reference

Network maps
* Cholesterol biosynthesis (nt06034)

Pathways
* Steroid biosynthesis (hsa00100)

References
* Takeyama K et al. 25-Hydroxyvitamin D3 1alpha-hydroxylase and vitamin D synthesis. Science 277:1827-30 (1997) PMID:9295274
* Molin A et al. Vitamin D-Dependent Rickets Type 1B (25-Hydroxylase Deficiency): A Rare Condition or a Misdiagnosed Condition? J Bone Miner Res 32:1893-1899 (2017) doi:10.1002/jbmr.3181
